O-phospho-L-threonine + H2O = L-threonine + phosphate
Rhea reaction RHEA:30579

Left side:
- O-phospho-L-threonine [O-phosphonato-L-threonine(2−)]: CHEBI:58675; formula C4H8NO6P, charge -2; SMILES C[C@@H](OP(=O)([O-])[O-])[C@H]([NH3+])C(=O)[O-]
- H2O [water]: CHEBI:15377; formula H2O, charge 0; SMILES O
Right side:
- L-threonine [L-threonine zwitterion]: CHEBI:57926; formula C4H9NO3, charge 0; SMILES C[C@@H](O)[C@H]([NH3+])C(=O)[O-]
- phosphate [hydrogenphosphate]: CHEBI:43474; formula HO4P, charge -2; SMILES O=P([O-])([O-])O
Reaction SMILES (left to right): C[C@@H](OP(=O)([O-])[O-])[C@H]([NH3+])C(=O)[O-].[H]O[H]>>C[C@@H](O)[C@H]([NH3+])C(=O)[O-].O=P([O-])([O-])O
Status: approved, chemically balanced.

Literature: PMID:9011040
